Data on one enzyme class from the literature (BRENDA)
Reaction: pimeloyl-CoA + NAD+ = 6-carboxyhex-2-enoyl-CoA + NADH + H+

Elshahed, M.S.; Bhupathiraju, V.K.; Wofford, N.Q.; Nanny, M.A.; McInerney, M.J. Metabolism of benzoate, cyclohex-1-ene carboxylate, and cyclohexane carboxylate by Syntrophus aciditrophicus strain SB in syntrophic association with H2-using microorganisms (2001), Appl. environ. microbiol., 67, 1728-1738.
Organisms: Desulfovibrio sp., Desulfovibrio sp. G11, Syntrophus aciditrophicus, Syntrophus aciditrophicus SB
Natural substrates and products: pimeloyl-CoA + NAD+ -> 6-carboxyhex-2-enoyl-CoA + NADH (benzoate metabolism) [Desulfovibrio sp., Syntrophus aciditrophicus, Desulfovibrio sp. G11, Syntrophus aciditrophicus SB]
Substrates and products: pimeloyl-CoA + NAD+ -> 6-carboxyhex-2-enoyl-CoA + NADH [Desulfovibrio sp., Syntrophus aciditrophicus, Desulfovibrio sp. G11, Syntrophus aciditrophicus SB]
Cofactors: NAD+ [Syntrophus aciditrophicus]
Specific activity: 0.581 µmol/min/mg (crotonate grown culture) [Syntrophus aciditrophicus]; 1.144 µmol/min/mg [Desulfovibrio sp.]; 1.144 µmol/min/mg (benzoate grown coculture of Synthrophus aciditrophicus and Desulfovibrio sp. strain G11) [Syntrophus aciditrophicus]

Enzyme: EC 1.3.1.62: pimeloyl-CoA dehydrogenase.
Class: Oxidoreductases > Acting on the CH-CH group of donors > With NAD+ or NADP+ as acceptor
Synonyms: pimelyl-CoA dehydrogenase, pimelyl-coenzyme A dehydrogenase
KEGG pathways: Benzoate degradation; Microbial metabolism in diverse environments
MetaCyc pathways: benzoyl-CoA degradation III (anaerobic)